PFN4 (Homo sapiens): relations recorded in Comparative Toxicogenomics Database
Pathway Commons computed the links between genes from records about chemicals. Many just mean that two genes share a chemical or a treatment in the cited papers.

PFN4 has its state changed by ABCC1 [PMID 12018890, 23052202, 26598702]; AQP9 [PMID 15336539, 16968895, 19100828, 23563754, 25953102, 26598702]; CSF3 [PMID 22940758, 26598702]; SLC2A1 [PMID 17064664, 26598702].
PFN4 is affected by Arsenic [PMID 24525453]; Arsenic Trioxide [PMID 26598702]; BKM120 [PMID 36139627]; benzo[a]pyrene [PMID 27901495]; cisplatin [PMID 27392435]; cyclosporin A [PMID 20106945]; lead(0) [PMID 19921347]; sotorasib [PMID 36139627]; sunitinib [PMID 31533062]; trametinib [PMID 36139627].